Text mining of the figure suggests these Homo sapiens genes: EGFR, GAB2, PTEN, NF1, CDC42, RHO

Caption: Activation of an RTK induces dimerization and downstream phosphorylation of non-receptor tyrosine kinases. Major signaling cascades include the RAS/RAF/MAPK pathway, MEK pathway, and the PI3kinase/AKT pathway.(Adapted by permission from Macmillan Publishers Ltd: Nature Reviews Cancer, Zhu & Parada, Nature Reviews Cancer, 2002, 2: 616–626, copyright 2002.)
Paper: Evolving Therapies and FAK Inhibitors for the Treatment of Cancer. Kelli Bullard Dunn, et al. Anticancer Agents Med Chem. ;10(10):722-734. PMC3274818, F1
Pathway figure: Activation of an RTK induces dimerization and downstream phosphorylation of non-receptor tyrosine kinases
